Vitamin A
Organism: Homo sapiens

Receptors in cell-cell communication lists:
NR2C2 (Nuclear receptor subfamily 2 group C member 2): listed by MEBOCOST, MetaLinksDB; metabolite nuclear receptor; metabolite activation
RARA (Retinoic acid receptor alpha): listed by MEBOCOST; metabolite nuclear receptor
RARB (Retinoic acid receptor beta): listed by MEBOCOST; metabolite nuclear receptor
RARG (Retinoic acid receptor gamma): listed by MEBOCOST; metabolite nuclear receptor
RBP1 (Retinol-binding protein 1): listed by MEBOCOST; metabolite transporter
RBP2 (Retinol-binding protein 2): listed by MEBOCOST; metabolite transporter
RBP4 (Retinol-binding protein 4): listed by MEBOCOST; metabolite transporter
RHO (Rhodopsin): listed by MetaLinksDB; metabolite activation; score 929
STRA6 (Receptor for retinol uptake STRA6): listed by MEBOCOST; metabolite transporter; PMID 21782034, 19112531, 25481334, 22665496, 27830501, 32597569, 21704730, 23591992, 26729422, 31956331, 26373900